Organism: Escherichia coli K-12 MG1655
Source: RegulonDB 14.5
Location: 159186-161486, reverse strand
Promoter sequences: the transcription start is the capital letter

Genes in order:
1. sfsA (b0146): sugar fermentation stimulation protein A
2. dksA (b0145): RNA polymerase-binding transcription factor DksA
3. gluQ (b0144): glutamyl-Q tRNAAsp synthetase

Transcription units:
- dksA, gluQ, from promoter dksAp1, start -118 from dksA, sequence gtaaagtaagtaactggttaatttacattctggtcgcgtgcgcaaatacgcttttcctcaCacagttgtcaagtgttacgt. Strong evidence, PMID 15096594, 2180916.
- dksA, gluQ, from promoter dksAp2 (sigma70), start -53 from dksA, sequence ttgtcaagtgttacgtttagataattgctatccggaaaagcatctgctatttatagcggcCtcatttttcccccgaacatg; repressed by ppGpp, DksA-ppGpp, DksA. Strong evidence, PMID 15096594, 2180916, 20676725.
- dksA, gluQ, from promoter dksAp3 (sigma70), start -147 from dksA, sequence cttaaaaaatcactgccggttacattgtagtaaagtaagtaactggttaatttacattctGgtcgcgtgcgcaaatacgct. Strong evidence, PMID 15096594, 2180916.
- sfsA, dksA, from promoter sfsAp (sigma70), start -29 from sfsA, sequence accctttacgcctcctcgtttgcccgtggacgcacacgctacacgccgctaaaacgctggGcgctaacgcaataacaagga; activated by CRP-cyclic-AMP. Strong evidence, PMID 2013578, 2180916, 7984109.

Operon: sfsA-dksA
